MNXR149817: acetyl-phosphate ammonia:thioredoxin disulfide

Reaction: acetyl phosphate + trdox + NH4(+) = glycine + Thioredoxin + phosphate
Not balanced or not checked.
Compounds:
- acetyl phosphate (MNXM280; chebi:22191), C2H3O5P, charge -2, SMILES CC(=O)OP(=O)([O-])[O-]
- trdox (MNXM729079; seedM:cpd11420), C10H13N4O4S2*4, charge 1, SMILES [*][NH2+][C@H]1CSSC[C@@H](C([*])=O)NC(=O)[C@H]([*])NC(=O)[C@H]([*])NC1=O
- NH4(+) (MNXM729302; chebi:28938), H4N, charge 1, SMILES [H][N+]([H])([H])[H]
- glycine (MNXM29; chebi:57305), C2H5NO2, charge 0, SMILES [NH3+]CC(=O)[O-]
- Thioredoxin (MNXM741334; keggC:C00342), C10H14N4O4S2*4, charge 0, SMILES [*]N[C@@H](CS)C(=O)N[C@@H]([*])C(=O)N[C@@H]([*])C(=O)N[C@@H](CS)C([*])=O
- phosphate (MNXM9; chebi:43474), HO4P, charge -2, SMILES [H]OP(=O)([O-])[O-]
EC numbers: 1.21.4.2 (glycine reductase)

The same reaction in each source database:
- ModelSEED rxn07207 (acetyl-phosphate ammonia:thioredoxin disulfide; oxidoreductase(glycine-forming)): NH3 + Acetylphosphate + trdox = Phosphate + Glycine + trdrd
